Regulon: S15 regulon
Species: Pseudomonas syringae pv. tomato str. DC3000
Database: RegPrecise 3
Biological process: Ribosome biogenesis
Regulator family: RF00114
Regulog: S15 - Pseudomonadaceae
Regulator type: RNA regulatory element
Size: 1 genes in 1 operons
Method: comparative genomics reconstruction; positions are relative to the first gene's start codon

Regulated operons:
Operon rpsO
  Element: GCCTGTTGGAAACGT... at -53 (score 45.2)
  rpsO (PSPTO4487): SSU ribosomal protein S15p (S13e)
